Curated chemical-gene interactions, Comparative Toxicogenomics Database (part 2 of 3)
Organism: Homo sapiens

- CBLL1, CBR3, CBS, CBX4, CCDC116, CCDC117, CCDC12, CCDC174, CCDC186, CCDC50, CCDC59, CCDC74B, CCDC77, CCDC88A, CCDC93, CCDC9B, CCER1, CCK, CCL20, CCL26, CCN1, CCND1, CCNG2, CCNJL, CCNK, CCNL1, CCNL2, CCNO, CCNT2, CCP110, CCPG1, CCR7, CD109, CD3D, CD55, CD58, CD59, CD63, CD83, CDA, CDC37L1, CDC40, CDC42BPA, CDC42BPB, CDC42EP2, CDC42SE1, CDC5L, CDK11B, CDK17, CDK5RAP2, CDK7, CDKN1A, CDKN2A, CDKN2AIP, CDV3, CDYL, CEACAM19, CEBPB, CEBPE, CEBPG, CELF1, CELF6, CEMIP2, CEP170, CEP170B, CERK, CES1, CFAP298, CFAP53, CFP, CHD1, CHD8, CHFR, CHGA, CHI3L2, CHIAP2, CHIC2, CHML, CHMP2B, CHMP5, CHORDC1, CHRAC1, CIART, CILP2, CIRSR, CITED1, CKS2, CLCF1, CLCN5, CLDN1, CLDN4, CLDN9, CLDND1, CLEC10A, CLEC2A, CLIC4, CLIP1, CLK1, CLK3, CLMN, CLN8, CLPB, CLTB, CMTM3, CNGB1, CNN1, CNN3, CNNM4, CNOT6, CNR2, CNST, CNTN2, CNTROB, COA8, COBL, COG5, COL11A2, COL4A2, COL6A1, COL7A1, COLGALT2, COPS2, COQ10B, CPEB1, CPEB3, CPEB4, CRCP, CREB5, CREBBP, CREBRF, CRIM1, CRIPT, CRNKL1, CRTC2, CRY1, CRYAB, CRYBG2, CRYGS, CSF1, CSGALNACT2, CSNK1A1L, CSNK1G3, CSNK2A1, CSRNP1, CSRP1, CSRP2, CTAG1A, CTH, CTNNA1, CTNNAL1 (PMID 19549813)
- CTNND1, CTR9, CTSB, CTSE, CTSL, CTSLP6, CTTN, CTTNBP2NL, CTU1, CUEDC1, CWC25, CXCL1, CXCL2, CXCL8, CXCR4, CXorf38, CYB5R4, CYP24A1, CYP26B1, CYP2B6, CYP3A5, CYP3A7, CYP4X1, CYSLTR2, CYSTM1, CYTH1, CYTH3, CYTOR, DAAM1, DACT3, DAGLA, DAGLB, DAND5, DAPK2, DAPK3, DAZAP2, DBN1, DCAF11, DCAF12L1, DCBLD1, DCBLD2, DCP1A, DCTN4, DCUN1D3, DDA1, DDIT3, DDX39A, DDX3X, DDX3Y, DDX47, DDX5, DDX6, DEDD2, DEFB1, DEFB103B, DENND2C, DENND5A, DESI2, DGKG, DHDH, DHFR, DHX15, DHX33, DHX36, DIAPH3, DIPK2A, DISP2, DKK1, DKK3, DLC1, DLX2, DMTF1, DNAH17, DNAJA1, DNAJB1, DNAJB6, DNAJC1, DNAJC2, DNAJC24, DNAJC27, DNAJC7, DNALI1, DNASE1L1, DNLZ, DNMT3B, DNTTIP2, DOC2GP, DOT1L, DPH3, DPH3P1, DPYSL4, DR1, DRAP1, DRC10, DRD5, DSP, DST, DSTN, DTNA, DTX3L, DUSP1, DUSP13B, DUSP2, DUSP5, DUSP6, DUSP8, DYDC2, DYNC1H1, DYNC1I2, DYNC1LI1, DYNC1LI2, DYNC2H1, DYNLL2, DYRK1A, E2F6, EAF1, EBI3, ECD, ECPAS, EDEM1, EDN1, EDRF1, EEIG1, EEPD1, EFHD2, EGLN1, EGR1, EGR2, EGR4, EHD2, EHD4, EID3, EIF1AD, EIF3A, EIF3I, EIF3J, EIF4A3, EIF4EBP1, EIF4G3, EIF5, EIF5A2, ELFN2, ELK3, ELL, ELL2, ELOC, ELOVL5, EMC3, EML4, EMP1 (PMID 19549813)
- EMP3, ENAH, ENC1, ENG, ENGASE, EP300, EP400, EPAS1, EPB41L1, EPB41L4A-AS1, EPHA2, EPM2AIP1, EPS15, EPS8, EPS8L1, ERBIN, ERC2-IT1, ERCC1, ERN1, ERO1B, ERRFI1, ERVH48-1, ESAM, ESYT2, ETF1, ETV5, ETV6, EVI5, EXT1, EYA3, EZR, F2R, F3, FA2H, FADS3, FAF2, FAM107B, FAM124A, FAM135A, FAM177A1, FAM209B, MIMS1, FAM215B, FAM222B, FAM223B, FAM241A, FAM241B, FAM24B, FAM32A, FAM53C, FAM76B, SACK1E, FAM89B, FAM91A1, TSLIG3C, FAN1, FASTKD5, FAT1, FBLIM1, FBRS, FBXL18, FBXO11, FBXO2, FBXO30, FBXO32, FBXO46, FBXW11, FBXW7, FCHSD2, FECH, FEM1C, FERMT1, FGD6, FHL2, FHL3, FIGN, FJX1, FKBP1A, FKBP4, FKBP5, FLCN, FLNA, FLVCR2, FNBP1L, FNBP4, FNDC11, FOSB, FOSL1, FOSL2, FOXC1, FOXF2, FOXN2, FOXO3, FOXP1, FOXP4, FRK, FRMD5, FTHL17, FUT1, FXR1, FXYD5, FYCO1, FYN, FZD8, FZR1, G3BP1, GAB2, GABARAPL1, GABPA, GABPB1, GABPB2, GABRA5, GABRE, GADD45A, GADD45B, GADD45G, GALNT10, GALNT18, GAN, GAREM1, GARS1, GART, GAST, GATA2, GATAD2A, GBE1, GBP2, GBP5, GCC2, GCKR, GCLC, GCLM, GCNA, GCNT2, GCNT3, GDF15, GDI1, GEM, GGT6, GHITM, GJC2, GK, GK2, GLA, GLCCI1, GLIPR1, GLRX, GLRX3, GLS, GMFB (PMID 19549813)
- GMFG, GMIP, GNA13, GNAI1, GNAI3, GNL2, GNPTG, GOLGA7, GOLGA8IP, GOLT1A, GOLT1B, GON4L, GOSR1, GOSR2, GOT1, GP9, GPAT3, GPATCH2L, GPBP1, GPCPD1, GPIHBP1, GPN1, GPR107, GPR12, GPR137B, GPR137C, GPR78, GPRC5A, GPSM1, GRAP, GRB10, GRB2, GRK3, GRP, GRPEL1, GRPEL2, GSDME, GSE1, GSG1, GSK3B, GSKIP, GSR, GTF2A1, GTF2B, GTF3C4, GULP1, GYPE, GZF1, H1-2, H2AC1, H2AC12, H2AC16, H2AC19, H2AC25, H2AC4, H2AC6, H2AC7, H2AC8, H2BC10, H2BC11, H2BC12, H2BC13, H2BC14, H2BC15, H2BC17, H2BC21, H2BC26, H2BC3, H2BC4, H2BC5, H2BC6, H2BC7, H2BC8, H2BC9, H3-3B, H3C13, H3C3, H3C8, HARS1, HAUS2, HAUS8, HAX1, HBEGF, HBP1, HCAR1, HCAR3, HCCS, HCFC2, HDAC7, HEBP1, HECA, HECTD2, HEG1, HELB, HERPUD1, HES1, HGS, HIP1, HIPK1, HIVEP1, HIVEP2, HK1, HK2, HKDC1, HMGA1, HNRNPH1, HOMER2, HOOK3, HPCAL1, HPS5, HRK, HSP90AB1, HSPA14, HSPA1L, HSPA2, HSPA9, HSPB1, HSPB7, HSPB8, HSPBAP1, HSPH1, HTATIP2, HTR7, HTRA3, HUS1B, HYAL2, HYCC2, ICAM1, ICAM2, ICMT, ID2, ID3, IDS, IER2, IER3, IER5, IFIT5, IFNGR1, IFNGR2, IFRD1, TOR1AIP2, IGF2-AS, IGF2BP1, IGF2BP2, IGF2R, IGFBP1, IGFBP4, IGFBP6, IKBKG, IKZF3 (PMID 19549813)
- IKZF5, IL10RA, IL11, IL17RA, IL18, IL20RB, IL23A, IL27RA, IL37, IL4I1, IL4R, IL6R, IL6ST, ILRUN, IMPA1, INE1, ING1, INGX, INHBB, INKA2, INO80, INSIG1, INSL3, INSM2, INTS4, INTS6, IP6K2, IPMK, IPPK, IRF9, IRS1, IRX1, IRX5, ISCA1, ISG20, ISY1, ITCH, ITGA2, ITGA6, ITGAV, ITGB1, ITGB5, ITPKC, ITPR3, ITPRIP, JAG1, JAK1, JDP2, JMY, JUN, JUNB, JUND, KAT6A, KATNA1, KATNAL1, KATNBL1, KBTBD8, KCMF1, KCNA6, KCNH3, KCNJ14, KCNMB4, KCTD10, KCTD20, KCTD5, KCTD9, KDM2A, KDM3A, KDM4A, KDM5A, KDM5B, KDM6A, KDSR, KHDC4, KHDRBS1, KIAA0232, KIAA0513, KIF13A, KIF1B, KIF2A, KIF3B, KIF3C, KIF5B, KIN, KIR3DL3, KIZ, KLC3, KLF10, KLF11, KLF2, KLF5, KLF6, KLF7, KLF9, KLHL11, KLHL21, KLHL24, KLK5, KLK6, KMT2C, KMT2E, KMT5A, KMT5B, KPNA4, KPNA6, KREMEN2, KRR1, KRT12, KRT13, KRT15, KRT17, KRT18, KRT18P30, KRT19, KRT23, KRT33A, KRT37, KRT8, KRTAP1-3, KRTAP1-5, KRTAP2-4, KRTAP3-1, KRTAP4-4, KRTAP5-8, KRTAP9-2, KRTAP9-4, KYNU, LACC1, LAD1, LAG3, LAIR2, LAMB3, LAMTOR3, LARP4, LARP4B, LARP6, LASP1, LAT, LAT2, LATS1, LATS2, LBH, LCE2C, LCOR, LDHAL6B, LENG1, LETM2, LGALS1, LGALS3, LGALS8 (PMID 19549813)
- LGSN, LHX2, LHX6, LIF, LILRA2, LIMD2, LIMS1, LIMS2, LIMS3, LIN54, LINC00312, LINC00597, LIPG, LITAF, LMCD1, LMO4, LMO7, LMTK2, LONRF3, LOXL2, LPIN1, LPP, LPXN, LRIF1, LRP10, LRP12, LRP8, LRRC8A, LRRC8B, LRRC8C, LRRFIP1, LRWD1, LSG1, LSP1, LUC7L, LUC7L3, LURAP1L, LY96, LYN, LYVE1, M6PR, MACF1, MACO1, MAFB, MAFF, MAFG, MAFK, MAGEL2, MALAT1, MAP1A, MAP1B, MAP1LC3A, MAP1LC3B, MAP2K1, MAP3K1, MAP3K14, MAP3K2, MAP3K21, MAP3K7CL, MAP3K8, MAPK1, MAPK13, MAPKAPK2, MAPRE1, MARCHF5, MARCHF7, MARF1, MARK2, MARK3, MARS1, MAST4, MASTL, MAT2A, MATN4, MAVS, MBD1, MBD4, MBNL1, MBNL2, MCAM, MCFD2, MCL1, MCU, MDM4, ME1, MECOM, MECP2, MED10, MED13L, MED17, MED21, MED26, MED6, MED9, MEF2D, MEGF6, MEGF8, MEI1, METRNL, METTL14, METTL9, MEX3C, MFN1, MFSD12, MFSD2A, MGAT4B, MIA2, MIB1, MICAL1, MICAL2, MID1, MIDN, MIR22HG, MIR7-3HG, MISP, MKLN1, MKNK2, MKRN2, MLC1, MLF1, MLLT11, MMP1, MMP10, MMP12, MMP3, MNT, MOB1B, MOB4, MOCOS, MOGAT1, MORC3, MORC4, MOSPD1, MPP3, MPZL3, MRAS, MREG, MRPL18, MRPL33, MRTFA, MSANTD3, MSH5, MSI2, MSX1, MT1A, MT1M, MT1X, MTA2, MTF1, MTHFD1L (PMID 19549813)
- MTHFD2, MTMR14, MTMR9, MTPN, MVB12A, MVP, MXD1, MXI1, MYCBP2, MYCL, MYEOV, MYLIP, MYO1B, MYO1E, MYO9A, MYOF, N4BP2L2, N4BP3, NAA15, NAA25, NAA50, NAB1, NAB2, NABP1, NAGS, NAMPT, NAPG, NARF, NARS1, NAT8B, NAXD, NBN, NCEH1, NCF2, NCOA7, NCS1, MT-ND2, MT-ND3, MT-ND5, MT-ND6, NDE1, NDRG1, NECAP1, NECTIN1, NEDD4, NEFH, NES, NFAT5, NFATC1, NFE2L3, NFIA, NFIB, NFKB1, NFYA, NFYB, NGDN, NIBAN2, NKIRAS1, NKX3-2, NMD3, NMI, NMRK2, NMU, NOCT, NOL3, NOL4L, NOL9, NOLC1, NOP58, NOS1AP, NOVA1, NPAS1, NPC1, NPHS2, NPIPA1, NPLOC4, NPPB, NPTN, NQO2, NR1D2, NR1I2, NR2C2, NR2E1, NR3C1, NR4A1, NR4A2, NR4A3, NRAP, NRAS, NRDE2, NRG1, NRIP2, NRIP3, NSUN2, NT5C1A, NT5C2, NTAN1, NTMT1, NTN3, NTNG1, NTNG2, NUAK1, NUAK2, NUDT15, NUDT4, NUP153, NUP50, NXF1, NXF5, NXPE3, OAS1, OBP2B, ODAD4, ODC1, OFD1, OGT, OLA1, OPTN, OR10V1, OR2T5, OR5AR1, OR8H1, ORAI2, OSBP, OSBPL10, OSBPL3, OSBPL6, OSBPL8, OSCAR, OSER1, OSGIN1, OTUD4, OTULINL, OVOL1, OXR1, OXTR, P2RY6, PABIR2, PAEP, PAFAH1B1, PAFAH1B2, PAK1IP1, PAK2, PALLD, PANX1, PAPOLA, PAPOLB, PAQR3, PAQR5, PAQR7 (PMID 19549813)
- PARD6B, PARM1, PARP11, PARVA, PAWR, PAXBP1, PBDC1, PCF11, PCGF1, PCNX4, PCSK4, PCSK5, PCYT1A, PDCD2L, PDCD6IP, PDCL, PDE2A, PDE4C, PDE4D, PDE6A, PDE8A, PDGFA, PDLIM3, PDLIM5, PDLIM7, PDP1, PDRG1, PDZD7, PDZD8, PEA15, PELI1, PELO, PERP, PFDN2, PFDN4, PFKFB3, PFKP, PGBD4, PGM2L1, PGM5P2, PGRMC1, PHC1, PHC2, PHC3, PHF13, PHF20, PHF21A, PHF6, PHGDH, PHIP, PHLDA1, PHLDA2, PHRF1, PHYHIP, PI4K2A, PIAS3, PIGA, PIK3C2A, PIK3CA, PIK3CD, PIK3R3, PIM1, PIM3, PIP4K2A, PIP5K1A, PISD, PITHD1, PITPNB, PITPNC1, PITRM1, PIWIL4, PKD1, PKN2, PLAA, PLAU, PLAUR, PLCB1, PLCD3, PLEC, PLEKHA1, PLEKHA6, PLEKHB2, PLEKHF2, PLEKHG5, PLEKHH3, PLEKHM1, PLEKHN1, PLEKHO1, PLEKHO2, PLGLB1, PLIN3, PLIN5, PLK2, PLK3, PLOD2, PLP2, PLPP5, PLSCR4, PLXNA2, PMAIP1, PMS2P3, PNISR, PNMA1, PNN, PNP, PNPLA8, PNRC1, POC5, PODXL2, POGZ, POLD4, POLH, POLK, POLR1A, POLR3G, POM121L9P, POMP, POMZP3, POP1, POTED, POU3F2, PPARD, PPFIA1, PPFIBP1, PPIL4, PPM1B, PPM1N, PPP1R10, PPP1R12B, PPP1R13L, PPP1R15A, PPP1R15B, PPP1R1C, PPP1R2, PPP2CA, PPP2CB, PPP2R2A, PPP2R5E, PPP3R1, PPP3R2, PPP6C, PPTC7, PPY, PRAC1, PRADC1, PRAG1, PRDM2, PRDM7, PRG2, PRKAA1 (PMID 19549813)
- PRKAA2, PRKCD, PRKCI, PRKRIP1, PRNP, PROCR, PRODH, PROM1, PROP1, PROSER1, PROSER2, PRR11, PRR5-ARHGAP8, PRRC2C, PRSS8, PRX, PSAP, PSAT1, PSD, PSD3, PSEN1, PSMB2, PSMB3, PSMB4, PSMB7, PSMC1, PSMC3IP, PSMC4, PSMD1, PSMD11, PSMD12, PSMD13, PSMD14, PSMD2, PSMD8, PSMD9, PSME4, PSPN, PTBP3, PTGER4P2-CDK2AP2P2, PTGES3, PTGR1, PTP4A2, PTPMT1, PTPN11, PTPN12, PTPN14, PTPN21, PTPRH, PTS, PUM3, PYGB, PYROXD1, QKI, QSOX1, R3HCC1L, RAB10, RAB11FIP1, RAB18, RAB20, RAB21, RAB22A, RAB27A, RAB35, RAB3A, RAB3B, RAB3GAP1, RAB5C, RAB6A, RAB7A, RAB8B, RABGEF1, RAC1, RAC2, RAD23A, RAE1, RAI14, RAI2, RALB, RALGPS2, RAMAC, RAP1B, RAP2B, RAPGEF2, RAPGEF6, RAPH1, RASA2, RASAL2, RASD1, RASD2, RASGRF2, RASGRP1, RASSF2, RASSF8, RAX2, RB1CC1, RBAK, RBBP5, RBBP6, RBM14, RBM18, RBM19, RBM22, RBM24, RBM27, RBM28, RBM33, RBM39, RBM42, RBM5, RBP1, RC3H1, RCL1, RCN1, RDH12, RDX, REC8, RECQL, REEP2, RELB, RELT, RERE, RESF1, REST, REXO2, RFC4, RGCC, RGL1, RGPD5, RGS10, RGS16, RGS2, RGS20, RHBDD1, RHBDF1, RHBDF2, RHEB, RHOC, RHOF, RHOQ, RIC1, RIGI, RILPL2, RIOK3, RIPK2, RIPPLY3, RIT1, RLF, RLIM, RMC1 (PMID 19549813)
- RMND5A, RNF103, RNF11, RNF114, RNF115, RNF183, RNF19A, RNF19B, RNF213, RNF44, RNMT, ROBO1, ROBO3, ROBO4, ROCK2, RORA, RP2, RPF1, RPF2, RPF2P1, RPL23AP32, RPP21, RPRD1B, RPS6KB1, RRAD, RRAGC, RRAGD, RRAS2, RRN3, RRN3P1, RRP12, RRP1B, RSKR, RSL1D1, RSL24D1, RSRC2, RSRP1, RTCA, RTF2, RTN2, RTN4, RTN4RL1, RUNDC3B, RUNX1, RUSC2, RYBP, S100A10, S100A11, S100A13, S100A14, S100A16, S100A2, S100A3, S100A4, S100A5, S100A6, S100P, SAMD4A, SAMD8, SAP30BP, SAPCD2, SARS1, SASH1, SAT1, SBDS, SBNO1, SCEL, SCHIP1, SCML1, SCNM1, SCRN1, SCT, SCYL2, SDC3, SDC4, SDCBP, SDE2, SEC14L1, SEC16A, SEC62, SECISBP2, SECISBP2L, SEH1L, SELENOK, SENP5, SEPTIN10, SERINC1, SERINC2, SERPINB2, SERPINB8, SERPINB9, SERPINE2, SERPINH1, SERTAD1, SERTAD2, SERTAD3, SESN2, SESTD1, SETD5, SETX, SF3B4, SFN, SFPQ, SGK2, SGTA, SGTB, SH2B3, SH3BGRL2, SH3BGRL3, SH3BP2, SH3BP4, SH3BP5L, MNMIP1, SH3GLB1, SH3KBP1, SH3RF1, SH3RF2, SH3TC1, SHC1, SHMT2, SHOC2, SHTN1, SIAH1, SIK1, SIK3, SINHCAF, SIPA1, SIRPB1, SIRT1, SIRT6, SIRT7, SKA1, SKIL, SLC12A2, SLC16A5, SLC16A6, SLC17A2, SLC1A4, SLC20A1, SLC20A2, SLC22A15, SLC25A16, SLC25A37, SLC25A51, SLC26A11, SLC27A1, SLC2A8, SLC30A1, SLC35E4, SLC35F2 (PMID 19549813)
- SLC35F6, SLC35G2, SLC38A1, SLC38A2, SLC39A6, SLC3A2, SLC40A1, SLC43A3, SLC48A1, SLC4A1, SLC4A7, SLC5A11, SLC66A1, SLC67A1, SLC6A2, SLC6A6, SLC7A11, SLC7A6, SLC9A5, SLCO4A1, SLFN12, SLITRK2, SLK, SLMAP, SLU7, SMAD3, SMAD5, SMAD7, SMARCA2, SMC5, SMG1, SMIM13, SMIM29, SMN2, SMNDC1, SMOC2, SMOX, SMTN, SMURF2, SNAI1, SNAPC1, SND1-IT1, SNHG7, SNIP1, SNTG2, SNX16, SNX25, SNX3, SNX8, SNX9, SOCS2, SOCS3, SOCS5, SOCS6, SOD2, SOWAHC, SOX4, SOX8, SP1, SP100, SP110, SPACA6, SPAG9, SPANXB1, SPANXD, SPATA2, SPATS1, SPATS2L, SPECC1, SPEG, SPEN, SPIB, SPIN1, SPINK1, SPINT2, SPIRE1, SPOCK3, SPOPL, SPP1, SPRY4, SPSB1, SQOR, SQSTM1, SRC, SREK1, SREK1IP1, SRGAP1, SRPX2, SRSF12, SRSF2, SRSF3, SRSF6, SRSF7, SRXN1, SS18L1, SSH1, ST13, STAC2, STAG2, STAG3L1, STAM, STAM2, STAT3, STAT6, STC2, STEAP2, STIP1, STK17B, STK38L, STK4, STK40, STKLD1, STRN3, STX16, STX1A, STX2, STX3, STX4, STX6, STXBP4, SUCO, SUPV3L1, SURF6, SVIL, SWAP70, SWT1, SYBU, SYF2, SYNCRIP, SYNJ2, SYNPO2L, SYTL4, SZRD1, TAB3, TACC1, TADA2A, TAF13, TAF1A, TAF7, TAGLN, TAL1, TALDO1, TAOK1, TARS1, TAS2R31, TAS2R41, TAS2R43, TATDN3, TAX1BP1, TBC1D10A (PMID 19549813)
- TBC1D15, TBC1D3F, TBC1D8, TBK1, TBXAS1, TCAF1, TCAP, TCEA1, TCEAL9, TCF12, TCF7, TCF7L2, TCIM, TCP1, TDG, TEAD1, TENT2, TENT5A, TENT5B, TENT5C, TEP1, TES, TEX10, TEX29, TFE3, TFF1, TFIP11, TGFB1, TGFB1I1, TGFBR2, TGIF1, TGOLN2, THAP1, THAP2, THBS1, THBS4, THRSP, THSD1, TICAM1, TIGAR, TIMP1, TIMP2, TIPARP, TJP1, TLE3, TLK2, TM4SF19, TMC5, TMC6, TMC7, TMC8, TMEFF1, TMEM167A, TMEM174, TMEM217, TMEM268, TMEM33, TMEM54, TMEM70, TMEM87A, TMEM87B, TMEM92, TMF1, TMOD1, TMOD3, TMPRSS5, TMSB10, TMTC3, TMX3, TNFAIP3, TNFRSF10A, TNFRSF10B, TNFRSF10D, TNFRSF12A, TNFRSF1A, TNFRSF21, TNFRSF25, TNFSF9, TNKS, TNNC2, TNNT2, TNPO1, TNR, TNRC6C, TNS1, TNS4, TNXB, TOM1L2, TOMM34, TOP1, TOR4A, TOX4, TP53INP1, TP63, TPBG, TPD52, TPD52L1, TPM2, TPM3, TPM4, TPSAB1, TRA, TRAF3, TRAM1L1, TRAM2, TRAPPC2, TRAPPC6B, TREX1, TRIB1, TRIB3, TRIM11, TRIM13, TRIM21, TRIM33, TRIM38, TRIM54, TRIM58, TRIM8, TRIO, TRMO, TRMT1, TRMT44, TRMT6, TRPV2, TSC22D2, TSEN15, TSPYL2, TSR3, TTBK2, TTC1, TTC17, TTC39B, TTC9, TTF1, TTL, TTLL4, TTN, TTTY14, TUBB2A, TUBB3, TUBB6, TUFT1, TULP3, TUSC3, TUT7, TXLNG, TXN, TXNIP, TXNL1, TXNRD1 (PMID 19549813)
- UBA6, UBAP1, UBASH3B, UBC, UBE2B, UBE2D1, UBE2D3, UBE2H, UBE2K, UBE2O, UBE2S, UBE2V1, UBE2W, UBFD1, UBL3, UBQLN1, UBR2, UBR4, UBR7, UBXN1, UBXN4, UCHL1, UCHL3, UCN, UFD1, UFM1, UGCG, ULK1, UNC13D, UNC5B, UNKL, UPP1, USP14, USP16, USP17L9P, USP25, USP3, USP30, USP31, USP35, USP38, USP42, USP47, USP6, USP9X, USPL1, UST, UTP11, UTP15, UTP20, UTP23, VAMP7, VASP, VAT1, VCL, VCP, VCPIP1, VCPKMT, VCX2, VCX3A, VCX3B, VCY, VEGFA, VEZF1, VEZT, VGF, VIPR1, VLDLR, VMA21, VMP1, VNN1, VPS37A, VPS37B, VPS4B, VRK2, WARS1, WASL, WBP11, WDR13, WDR26, WDR36, WDR44, WDR45, WDR45B, WDR47, WDR74, WEE1, WNT1, WNT11, WNT3, WNT4, WSB1, WSB2, WWC1, WWC2, WWP1, XIAP, YAF2, YAP1, YARS1, YARS2, YBX3, YJU2, YKT6, YME1L1, YPEL5, YRDC, YTHDC1, YTHDC2, YTHDF2, YTHDF3, YWHAB, YWHAG, YWHAZ, YY1, ZAP70, ZBED3, ZBTB10, ZBTB11, ZBTB2, ZBTB20, ZBTB38, ZBTB4, ZBTB40, ZBTB43, ZBTB7A, ZC2HC1A, ZC3H12A, ZC3HAV1, ZCCHC12, ZCCHC8, ZCWPW1, ZDHHC11, ZEB1, ZFAND2A, ZFAND3, ZFAND5, ZFAND6, ZFC3H1, ZFHX3, ZFP36, ZFP36L1, ZFP37, ZFP62, ZFYVE27, ZG16B, ZKSCAN1, ZMIZ1, ZMYM5, ZNF10 (PMID 19549813)
- ZNF107, ZNF112, ZNF114, ZNF117, ZNF12, ZNF121, ZNF134, ZNF136, ZNF14, ZNF143, ZNF146, ZNF148, ZNF165, ZNF195, ZNF208, ZNF211, ZNF222, ZNF223, ZNF224, ZNF225, ZNF226, ZNF227, ZNF230, ZNF234, ZNF235, ZNF236, ZNF253, ZNF256, ZNF257, ZNF26, ZNF267, ZNF274, ZNF277, ZNF280A, ZNF280C, ZNF281, ZNF286A, ZNF300, ZNF322P1, NOAZFP, ZNF335, ZNF350, ZNF354B, ZNF37A, ZNF385B, ZNF394, ZNF407, ZNF408, ZNF417, ZNF419, ZNF426, ZNF429, ZNF430, ZNF432, ZNF436, ZNF438, ZNF44, ZNF461, ZNF473, ZNF486, ZNF490, ZNF493, ZNF507, ZNF516, ZNF518A, ZNF519, ZNF527, ZNF529, ZNF548, ZNF555, ZNF556, ZNF557, ZNF559, ZNF562, ZNF565, ZNF579, ZNF583, ZNF614, ZNF616, ZNF622, ZNF626, ZNF644, ZNF654, ZNF655, ZNF668, ZNF669, ZNF670, ZNF675, ZNF678, ZNF681, ZNF695, ZNF701, ZNF706, ZNF707, ZNF711, ZNF714, ZNF731P, ZNF737, ZNF746, ZNF791, ZNF8, ZNF800, ZNF823, ZNF841, ZNF85, ZNF92, ZNF99, ZRANB1, ZRANB2, ZRSR2, ZSCAN2, ZSCAN29, ZSCAN30, ZSCAN31, ZSCAN9, ZUP1 (PMID 19549813)
- ATP5F1C, ATP5F1E, CERT1, COL12A1, COL8A1, COX15, H1-3, H1-4, H2AC20, H2BC12L, H4C13, H4C2, H4C3, HSP90AA1, HSP90AA4P, HSP90B1, HSPA8, HSPD1, KGD4, LOX, MRPL21, MRPL3, PSME3, RPL31, RPL34, RPL39, RPS26, RPS29, RPS6KA2, RPS6KA3, RRBP1, SLC25A24, SLC39A11, SLC43A2, SLC44A2, UBE2L3, UBLCP1, USO1, USP48 (PMID 20599845)
- ABCA5, ABCC3, ATF3, COL16A1, COL27A1, CYP1A1, DDIT4, FSTL3, HMOX1, HSPA1A, MT1B, MT1E, MT1F, MT1G, MT1H, SERPINE1 (PMID 16283523)
- CYP1B1, FDFT1, HMGCR, LDLR, MSMO1, NSDHL, SC5D, SQLE (PMID 12860252)
- CCL2, VCAM1 (PMID 24225134)
- FOS, MT2A (PMID 10362023)
- ATP7B (PMID 24815816)
- CSTA (PMID 27825931)
- FASLG (PMID 21765606)
- HSPA6 (PMID 15287566)
- MUC2 (PMID 33839236)
- PDGFRB (PMID 23392711)
- SLC31A2 (PMID 20194531)

The compound affects the expression of mRNA:
- ABHD3, ACTN2, ACYP1, ADAMTS1, AGTR2, AHSA1, AK5, ANAPC7, ANGPT2, ANO1, APCDD1, ATF7IP2, BORCS5, BRCA1, BTBD16, C6orf47, CALB2, CCDC107, CCN2, CDKN1C, CDKN2A-AS1, CEP68, CHST6, CLIP4, CLU, CR2, CSAG2, CSTA, CT45A1, CT47A11, CTHRC1, CXCL3, CYP1A1, DCC, DISC1, DLL1, DNAJB4, DNMT3L, EGR3, ELOVL4, FERMT3, FGF18, FLNC, FMR1NB, GFPT2, GLI1, GMEB1, GPAM, GPATCH11, GPT2, H1-0, H2BC1, HAMP, HEATR6, HLCS, HMGCS1, HSPA8, IFITM2, INPP1, KCNS3, KLRC1, KLRC2, LDHB, LINC00467, LRRK2, MAPK14, MIEF2, MIPEP, MKI67, MRPS11, MYO10, NAP1L2, NEK3, NFIL3, NFKBIZ, NKTR, NPDC1, NPR3, NPTX1, NTN4, OAS3, ORMDL2, PCK2, PHAX, PHF11, PKMYT1, PPCDC, PPP4R3B, RALBP1, SCUBE2, SFI1, SGMS2, SHANK2, SLC2A1, SLC37A2, SNAP23, SOX5, SPANXA1, SPANXC, SPRY1, SRGN, STARD4, TBPL1, TFPI, TFPI2, TIMD4, TLE4, TM2D2, TMCC1, TMEM45B, TMEM51, TRA2B, TRAPPC12, UACA, UBB, VWA3B, WBP4, ZDHHC14, ZNF101, ZNF547, ZNF57 (PMID 19549813)

The compound results in increased expression of protein:
- CCL2, ICAM1, VCAM1 (PMID 24225134)
- ATP7A, ATP7B (PMID 24815816)
- CD83 (PMID 16099135)
- CDKN1A (PMID 15001399)
- CXCL8 (PMID 26456670)
- HMOX1 (PMID 33839236)
- PDGFRB (PMID 23392711)
- SLC31A2 (PMID 20194531)

The compound results in increased phosphorylation of protein:
- ATF2, JUN (PMID 9728050)
- FOXO1, FOXO4 (PMID 16973122)
- AKT1 (PMID 24933099)
- EGFR (PMID 10564177)

The compound results in increased activity of protein:
- CASP3, CASP7 (PMID 21765606)
- ELK1 (PMID 10564177)
- TRPV1 (PMID 17567713)

The compound results in decreased expression of protein:
- ACTB (PMID 20452446)
- SLC11A2 (PMID 24815816)

The compound affects the localization of protein:
- FOXO1 (PMID 16973122)
- SLC31A2 (PMID 20194531)

The compound results in increased cleavage of protein:
- APOB (PMID 19489629)

The compound results in increased secretion of protein:
- CXCL8 (PMID 16099135)

The compound results in decreased degradation of protein:
- SLC31A2 (PMID 20194531)

The compound results in decreased activity of protein:
- SP1 (PMID 22172574)

The compound results in increased expression of:
- SP3 (PMID 22172574)

Interactions in context:
- the compound inhibits the reaction [Chenodeoxycholic Acid results in increased expression of ABCB11 mRNA] (PMID 26241054)
- Zinc Sulfate inhibits the reaction [the compound inhibits the reaction [Chenodeoxycholic Acid results in increased expression of ABCB11 mRNA]] (PMID 26241054)
- [Ascorbic Acid co-treated with the compound] promotes the reaction [AGT protein modified form results in increased chemical synthesis of [4-hydroxy-2-nonenal binds to AGT protein modified form]] (PMID 31144504)
- [Ascorbic Acid co-treated with the compound] promotes the reaction [AGT protein modified form results in increased chemical synthesis of [pyruvamide binds to AGT protein modified form]] (PMID 31144504)
- Losartan inhibits the reaction [[AGT protein modified form co-treated with Ascorbic Acid co-treated with the compound] results in increased chemical synthesis of [4-hydroxy-2-nonenal binds to AGT protein modified form]] (PMID 31144504)
- Losartan inhibits the reaction [[AGT protein modified form co-treated with Ascorbic Acid co-treated with the compound] results in increased chemical synthesis of [pyruvamide binds to AGT protein modified form]] (PMID 31144504)
- 2-(4-morpholinyl)-8-phenyl-4H-1-benzopyran-4-one inhibits the reaction [the compound results in increased phosphorylation of and results in increased activity of AKT1 protein] (PMID 16973122)
- 3-(8-amino-1-(2-phenylquinolin-7-yl)imidazo(1,5-a)pyrazin-3-yl)-1-methylcyclobutanol affects the reaction [the compound results in increased phosphorylation of AKT1 protein] (PMID 24933099)
- [the compound co-treated with pifithrin] results in increased phosphorylation of AKT1 protein (PMID 15001399)
- the compound results in increased phosphorylation of and results in increased activity of AKT1 protein (PMID 16973122)
- Genistein inhibits the reaction [the compound results in increased phosphorylation of AKT1 protein] (PMID 24933099)
- Wortmannin inhibits the reaction [the compound results in increased phosphorylation of and results in increased activity of AKT1 protein] (PMID 16973122)
- Glucose promotes the reaction [the compound results in increased cleavage of APOB protein] (PMID 19489629)
- [ethyl maltol results in increased susceptibility to [the compound results in increased abundance of Copper]] which results in increased phosphorylation of ATM protein (PMID 33271249)
- ATP7B protein results in decreased susceptibility to the compound (PMID 10728692)
- the compound inhibits the reaction [Trientine results in increased expression of BCL2 protein] (PMID 14513838)
- (4-(((2-(3-fluoro-4-(trifluoromethyl)phenyl)-4-methyl-1,3-thiazol-5-yl)methyl)sulfanyl)-2-methylphenoxy)acetic acid inhibits the reaction [the compound results in increased activity of CASP3 protein] (PMID 21765606)
- (4-(((2-(3-fluoro-4-(trifluoromethyl)phenyl)-4-methyl-1,3-thiazol-5-yl)methyl)sulfanyl)-2-methylphenoxy)acetic acid inhibits the reaction [the compound results in increased activity of CASP7 protein] (PMID 21765606)
- tetrathiomolybdate inhibits the reaction [the compound results in increased expression of CCL2 mRNA] (PMID 24225134)
- tetrathiomolybdate inhibits the reaction [the compound results in increased expression of CCL2 protein] (PMID 24225134)
- [the compound co-treated with CP protein] results in increased expression of CCS mRNA (PMID 17683925)
- the compound inhibits the reaction [2,3,2-tetramine results in increased expression of CCS protein] (PMID 12832419)
- the compound inhibits the reaction [CNTF protein results in increased phosphorylation of STAT1 protein] (PMID 16896058)
- the compound inhibits the reaction [CNTF protein results in increased phosphorylation of STAT3 protein] (PMID 16896058)
- [the compound co-treated with CP protein] results in increased expression of SOD1 mRNA (PMID 17683925)
- the compound promotes the reaction [Homocysteine results in increased expression of CXCL8 mRNA] (PMID 12964812)
- TLR4 protein inhibits the reaction [the compound results in increased secretion of CXCL8 protein] (PMID 23692033)
- the compound promotes the reaction [Tetrachlorodibenzodioxin results in increased expression of and results in increased activity of CYP1A1 protein] (PMID 17889500)
- the compound inhibits the reaction [IL4 protein results in increased expression of DUOX1 mRNA] (PMID 29031483)
- 2-(2-amino-3-methoxyphenyl)-4H-1-benzopyran-4-one inhibits the reaction [the compound results in increased activity of ELK1 protein] (PMID 10564177)
- (4-(((2-(3-fluoro-4-(trifluoromethyl)phenyl)-4-methyl-1,3-thiazol-5-yl)methyl)sulfanyl)-2-methylphenoxy)acetic acid inhibits the reaction [the compound results in increased expression of FASLG mRNA] (PMID 21765606)
- Wortmannin inhibits the reaction [the compound affects the localization of FOXO1 protein] (PMID 16973122)
- Wortmannin inhibits the reaction [the compound results in increased phosphorylation of FOXO1 protein] (PMID 16973122)
- Wortmannin inhibits the reaction [the compound results in increased phosphorylation of FOXO4 protein] (PMID 16973122)
- [ethyl maltol results in increased susceptibility to [the compound results in increased abundance of Copper]] which results in increased expression of FTL mRNA (PMID 33271249)
- the compound affects the reaction [tetraethylenepentamine affects the localization of HIF1A protein] (PMID 25687434)
- the compound affects the reaction [tetraethylenepentamine affects the localization of HIF1AN protein] (PMID 25687434)
- [Buthionine Sulfoximine co-treated with Ascorbic Acid] promotes the reaction [the compound results in increased expression of HMOX1 mRNA] (PMID 19683516)
- Buthionine Sulfoximine promotes the reaction [the compound results in increased expression of HMOX1 mRNA] (PMID 19683516)
- Dehydroascorbic Acid promotes the reaction [the compound results in increased expression of HMOX1 mRNA] (PMID 19683516)
- [ethyl maltol results in increased susceptibility to [the compound results in increased abundance of Copper]] which results in increased expression of HMOX1 mRNA (PMID 33271249)
- [ethyl maltol results in increased susceptibility to [the compound results in increased abundance of Copper]] which results in increased expression of HMOX1 protein (PMID 33271249)
- tetrathiomolybdate inhibits the reaction [the compound results in increased expression of ICAM1 mRNA] (PMID 24225134)
- tetrathiomolybdate inhibits the reaction [the compound results in increased expression of ICAM1 protein] (PMID 24225134)
- 4-((3-bromophenyl)amino)-6,7-dimethoxyquinazoline inhibits the reaction [the compound results in increased phosphorylation of MAP2K1 protein] (PMID 10564177)
- the compound results in increased phosphorylation of and results in increased activity of MAP2K1 protein (PMID 10564177)
- 4-((3-bromophenyl)amino)-6,7-dimethoxyquinazoline inhibits the reaction [the compound results in increased phosphorylation of MAP2K2 protein] (PMID 10564177)
- the compound results in increased phosphorylation of and results in increased activity of MAP2K2 protein (PMID 10564177)
- 2-(2-amino-3-methoxyphenyl)-4H-1-benzopyran-4-one inhibits the reaction [the compound results in increased phosphorylation of MAPK1 protein] (PMID 10564177)
- the compound results in increased phosphorylation of and results in increased activity of MAPK1 protein (PMID 10564177, 9728050)
- 2-(2-amino-3-methoxyphenyl)-4H-1-benzopyran-4-one inhibits the reaction [the compound results in increased phosphorylation of MAPK3 protein] (PMID 10564177)
- the compound results in increased phosphorylation of and results in increased activity of MAPK3 protein (PMID 10564177)
- Acetylcysteine inhibits the reaction [the compound results in increased expression of PDGFRB mRNA] (PMID 23392711)
- Acetylcysteine inhibits the reaction [the compound results in increased expression of PDGFRB protein] (PMID 23392711)
- Buthionine Sulfoximine inhibits the reaction [Acetylcysteine inhibits the reaction [the compound results in increased expression of PDGFRB mRNA]] (PMID 23392711)
- Buthionine Sulfoximine inhibits the reaction [Acetylcysteine inhibits the reaction [the compound results in increased expression of PDGFRB protein]] (PMID 23392711)
- 1,2-dioleoyl-sn-glycero-3-phosphoglycerol inhibits the reaction [[Ascorbic Acid co-treated with the compound] results in decreased activity of PON1 protein] (PMID 12871208)
- 1,2-oleoylphosphatidylcholine inhibits the reaction [[Ascorbic Acid co-treated with the compound] results in decreased activity of PON1 protein] (PMID 12871208)
- [Ascorbic Acid co-treated with the compound] inhibits the reaction [PON1 protein results in increased hydrolysis of Paraoxon] (PMID 15375178)
- [Ascorbic Acid co-treated with the compound] inhibits the reaction [PON1 protein results in increased hydrolysis of phenylacetic acid] (PMID 15375178)
- [Ascorbic Acid co-treated with the compound] results in decreased activity of PON1 protein (PMID 12871208, 15375178)
- erucic acid inhibits the reaction [[Ascorbic Acid co-treated with the compound] results in decreased activity of PON1 protein] (PMID 12871208)
- Oleic Acid inhibits the reaction [[Ascorbic Acid co-treated with the compound] results in decreased activity of PON1 protein] (PMID 12871208)
- palmitoleic acid inhibits the reaction [[Ascorbic Acid co-treated with the compound] results in decreased activity of PON1 protein] (PMID 12871208)
- the compound results in increased uptake of and affects the localization of PRNP protein (PMID 11994310)
- Filipin inhibits the reaction [the compound results in increased uptake of and affects the localization of PRNP protein] (PMID 11994310)
- Nystatin inhibits the reaction [the compound results in increased uptake of and affects the localization of PRNP protein] (PMID 11994310)

Compound: Copper Sulfate (MeSH D019327)
